MNXR109203: (2S)-flavan-4-ol:NADP+ 4-oxidoreductase

Reaction: (S)-eriodictyol (MNXM1326) + H(+) (MNXM1) + NADPH (MNXM738702) = 3-deoxyleucocyanidin (MNXM1371616) + NADP(+) (MNXM5)
Mass and charge balanced.
EC numbers: 1.1.1.234 (flavanone 4-reductase)

The same reaction in each source database:
- KEGG R04901 ((2S)-flavan-4-ol:NADP+ 4-oxidoreductase; cis-3,4-leucopelargonidin:NADP+ 4-oxidoreductase): C05907 + NADP+ <=> Eriodictyol + NADPH + H+
- MetaCyc RXN-14422 (eridictyol 4-reductase): luteoforol + NADP+ <= (2S)-eriodictyol + NADPH + 2 H+
- ModelSEED rxn03352 ((2S)-flavan-4-ol:NADP+ 4-oxidoreductase; R04901; cis-3,4-leucopelargonidin:NADP+ 4-oxidoreductase; eridictyol 4-reductase): NADP + Luteoforol = NADPH + H+ + Eriodictyol
